PR:000029189
Mus musculus, iPTMnet

Note: the organism is that of the substrates

Substrates (phosphorylation sites) (2):
- Bad (BCL2-associated agonist of cell death): S112 (PRO); S136 (PRO); S155 (PRO); PMID 10880354, 10949026, 8929531, 9346240
- Pou5f1 (POU domain, class 5, transcription factor 1): T228 (PRO); PMID 23495099
